Reaction: PMF (MNXM01) [side 1] + 4-hydroxyphenylacetate (MNXM735208) [side 1] = PMF (MNXM01) [side 2] + 4-hydroxyphenylacetate (MNXM735208) [side 2]
Mass and charge balanced. Transport between compartments.

The same reaction in each source database:
- BiGG: H+ [cytosol] + 4-Hydroxyphenylacetate [cytosol] = H+ [periplasm] + 4-Hydroxyphenylacetate [periplasm]
- BiGG: H+ [cytosol] + 4 Hydroxyphenylacetic acid C8H8O3 [cytosol] = H+ [periplasm] + 4 Hydroxyphenylacetic acid C8H8O3 [periplasm]
- BiGG: H+ [cytosol] + 4-Hydroxyphenylacetate [cytosol] = H+ [extracellular] + 4-Hydroxyphenylacetate [extracellular]
- ModelSEED: H+ [outside] + 4-Hydroxyphenylacetate [outside] = H+ [inside] + 4-Hydroxyphenylacetate [inside]
- ModelSEED: H+ [inside] + 4-Hydroxyphenylacetate [inside] = H+ [outside] + 4-Hydroxyphenylacetate [outside]
- VMH: h [extracellular] + 4-hydroxyphenylacetate [extracellular] => h [cytosol] + 4-hydroxyphenylacetate [cytosol]
- VMH: h [periplasm] + 4-hydroxyphenylacetate [periplasm] => h [cytosol] + 4-hydroxyphenylacetate [cytosol]

Names: 4 hydroxyphenylacetate transport in via proton symport periplasm; Ydroxyphenylacetate transport in via proton symporter; ydroxyphenylacetate transport in via proton symporter; 4-Hydroxyphenylacetate transport; HPACt2r; 4-Hydroxyphenylacetate transport (extracellular to periplasm); 4HPHACtex; 4-Hydroxyphenylacetate transport (periplasm); 4HPHACtpp

Source identifiers: BiGG 4HOXPACt2pp, BiGG 4HOXPACt2pp_1, BiGG HPACt2r, ModelSEED rxn10559, ModelSEED rxn30233, ModelSEED rxn30234, VMH HPACt2r, VMH HPACt2rpp
MetaNetX MNXR151628
